dibenzothiazyl disulfide
Mus musculus, Comparative Toxicogenomics Database, MeSH C028000

Interactions in context:
- [dibenzothiazyl disulfide co-treated with Sodium Dodecyl Sulfate] results in increased expression of IFNG protein (PMID 12062936)
- [dibenzothiazyl disulfide co-treated with Sodium Dodecyl Sulfate] results in increased expression of IL4 protein (PMID 12062936)
